MNXR197989: campest-4-en-3-one,NADPH---hemoprotein reductase:oxygen 22S-oxidoreductase (hydroxylating)

Reaction: (22S)-22-hydroxycampest-4-en-3-one (MNXM1371528) + [Oxidized NADPH---hemoprotein reductase] (MNXM729103) + H2O (WATER) = [Reduced NADPH---hemoprotein reductase] (MNXM728239) + campest-4-en-3-one (MNXM735332) + O2 (MNXM735438)
Not balanced or not checked.
Compounds:
- (22S)-22-hydroxycampest-4-en-3-one (MNXM1371528; chebi:72330), C28H46O2, charge 0, SMILES CC(C)[C@H](C)C[C@H](O)[C@@H](C)[C@H]1CC[C@H]2[C@@H]3CCC4=CC(=O)CC[C@]4(C)[C@H]3CC[C@]12C
- [Oxidized NADPH---hemoprotein reductase] (MNXM729103; keggC:C03161)
- H2O (WATER; mnx:WATER), H2O, charge 0, SMILES [H]O[H]
- [Reduced NADPH---hemoprotein reductase] (MNXM728239; keggC:C03024)
- campest-4-en-3-one (MNXM735332; chebi:18534), C28H46O, charge 0, SMILES CC(C)[C@H](C)CC[C@@H](C)[C@H]1CC[C@H]2[C@@H]3CCC4=CC(=O)CC[C@]4(C)[C@H]3CC[C@]12C
- O2 (MNXM735438; chebi:15379), O2, charge 0, SMILES O=O
EC numbers: 1.14.14.178 (steroid 22S-hydroxylase)

The same reaction in each source database:
- KEGG R07452 (campest-4-en-3-one,NADPH---hemoprotein reductase:oxygen 22S-oxidoreductase (hydroxylating)): Campest-4-en-3-one + Oxygen + [Reduced NADPH---hemoprotein reductase] <=> (22S)-22-Hydroxycampest-4-en-3-one + [Oxidized NADPH---hemoprotein reductase] + H2O
